Organism: Bacillus subtilis 168
Source: SubtiWiki functional category

Genes and their functions:
- divIVA (BSU_15420): division site selection, chromosome segregation and control of peptidoglycan homeostasis
   product: cell division initiation protein, member of the divisome
   reaction: curvature sensitive membrane binding protein that recruits other proteins to the poles and the division septum; DivIVA is required for polar localisation of minC-minD via minJ. [PMID 19019154]; It also recruits racA to the distal pole of the prespore [PMID 12493822].; DivIVA may anchor spoIIE briefly to the assembling polar septum before spoIIE is subsequently released into the forespore membrane and recaptured at the polar septum [PMID 25101664]; required for the compartment-specific activation of sigF [PMID 25101664]; activates prkC [PMID 25845974]; required for oriC placement during spore development [PMID 27059541]
   cofactors: not known
   effectors: not known
   modification: phosphorylated on Arg-102 [PMID 22517742]; The Mycobacterium DivIVA homologue Wag31 is phosphorylated at T73 [PMID 15985609]; DivIVA from Streptococcus pneumoniae is phosphorylated at Threonine 201 by the Ser/Thr protein kinase Sktp1. [PMID 20453092][PMID 22211696]
   localization: DivIVA forms a ring underneath the invaginating membrane at the site of cell division and is enriched at both cell poles [PMID 9219999]; forms rings at the division septum and patches at the cell poles [PMID 22108385]; membrane targeting requires secA [PMID 24592260]; assembles into a ring-like structure at the foreshore face of the polar septum during sporulation [PMID 25101664]; mobility of divIVA is reduced by its interaction with minJ [PMID 35205323]
- minC (BSU_28000): septum placement
   product: cell-division inhibitor
   reaction: The Min system prevents minicell formation adjacent to recently completed division sites by promoting the disassembly of the cytokinetic ring, thereby ensuring that cell division occurs only once per cell cycle  [PMID 20352045]; binds the C-terminal domain of ftsZ to inhibit its polymerization [PMID 23577149]
   localization: polar/septal at the cell membrane [PMID 20566861]; membrane binding/polar localization depends on the proton motive force [PMID 20566861]
- minD (BSU_27990): septum placement
   product: cell division inhibitor
   reaction: The Min system prevents minicell formation adjacent to recently completed division sites by promoting the disassembly of the cytokinetic ring, thereby ensuring that cell division occurs only once per cell cycle [PMID 20352045]; required for oriC placement during spore development [PMID 27059541]
   localization: polar/septal at the cell membrane [PMID 20566861]; membrane binding/polar localization depends on the proton motive force [PMID 20566861]
- minJ (BSU_35220): cell division site selection
   product: topological determinant of cell division
   reaction: The Min system prevents minicell formation adjacent to recently completed division sites by promoting the disassembly of the cytokinetic ring, thereby ensuring that cell division occurs only once per cell cycle  [PMID 20352045]; required for oriC placement during spore development [PMID 27059541]
   localization: forms rings at the division septum [PMID 22108385]; cell membrane [PMID 23264578]
- ddcA (BSU_28240): control of yneA activity
   product: DNA damage checkpoint antagonist
   localization: cytosol [PMID 30315724]
- disA (BSU_00880): control of sporulation initiation, synthesis of c-di-AMP
   product: DNA integrity scanning protein, has diadenylate cyclase activity
   EC: 2.7.7.85
   reaction: synthesis of c-di-AMP from two molecules of ATP [PMID 23192352, 21566650]; 2 ATP => c-di-AMP + 2 diphosphate [PMID 23192352, 21566650]; binds to abasic DNA lesions [PMID 37250769]; binds recA to inhibit its activity [PMID 30916351]; limits recG activities at stalled or reversed replication forks [PMID 34073022]; limits ruvA-ruvB-mediated fork remodeling and recU-mediated HJ cleavage to provide time for damage removal and replication restart in order to preserve genome integrity [PMID 34768753]
   cofactors: Mn2+ [PMID 26014055]
   effectors: radA is an inhibitor of disA activity [PMID 23760274]; the presence of potassium results in enhanced activity [PMID 28420751]
   localization: see a video showing the movement of DisA in the cell (in real time) [PMID 16713562]; forms discrete globular foci in germinating spres that colocalize with the nucleoid [PMID 24244006]; forms rapidly moving focus that pauses at recA-mediated recombination intermediates upon induction of DNA damage during spore development [PMID 30916351]
- divIVA (BSU_15420): division site selection, chromosome segregation and control of peptidoglycan homeostasis
   product: cell division initiation protein, member of the divisome
   reaction: curvature sensitive membrane binding protein that recruits other proteins to the poles and the division septum; DivIVA is required for polar localisation of minC-minD via minJ. [PMID 19019154]; It also recruits racA to the distal pole of the prespore [PMID 12493822].; DivIVA may anchor spoIIE briefly to the assembling polar septum before spoIIE is subsequently released into the forespore membrane and recaptured at the polar septum [PMID 25101664]; required for the compartment-specific activation of sigF [PMID 25101664]; activates prkC [PMID 25845974]; required for oriC placement during spore development [PMID 27059541]
   cofactors: not known
   effectors: not known
   modification: phosphorylated on Arg-102 [PMID 22517742]; The Mycobacterium DivIVA homologue Wag31 is phosphorylated at T73 [PMID 15985609]; DivIVA from Streptococcus pneumoniae is phosphorylated at Threonine 201 by the Ser/Thr protein kinase Sktp1. [PMID 20453092][PMID 22211696]
   localization: DivIVA forms a ring underneath the invaginating membrane at the site of cell division and is enriched at both cell poles [PMID 9219999]; forms rings at the division septum and patches at the cell poles [PMID 22108385]; membrane targeting requires secA [PMID 24592260]; assembles into a ring-like structure at the foreshore face of the polar septum during sporulation [PMID 25101664]; mobility of divIVA is reduced by its interaction with minJ [PMID 35205323]
- dynA (BSU_22030): fusion of membranes
   product: dynamin-like protein
   reaction: mediates nucleotide independent membrane fusion in vitro [PMID 21205012]; causes delay of host cell lysis upon phage infection [PMID 35164550]
   cofactors: Mg(2 ) [PMID 21205012]
   localization: associated to the membrane [PMID 21205012]; membrane, forms foci at the site of septation [PMID 23060960]; forms large, almost immobile clusters on the cell membrane upon phage infection to support membrane integrity [PMID 35164550]; colocalizes with ftsZ [PMID 23249255]; highly dynamic membrane-associated protein; upon membrane damage, DynA localizes into large and static assemblies [PMID 26530236]
- facZ (BSU_29780): control of division site placement
   product: coordinator of Z-rings
   localization: membrane (according to UniProt)
- ftsH (BSU_00690): cell division, sporulation initiation
   product: ATP-dependent metalloprotease
   reaction: degrades spo0E and spo0M, resulting in reduced sporulation frequency in a ftsH mutant [PMID 22142536]; ftsH is involved in the degradation of ezrA [PMID 24222488]; degrades spoIIE [PMID 26465112]
   effectors: protease activity is controlled by the interaction with the flottilins floA and floT [PMID 24222488]
   localization: cell membrane [PMID 18763711]; preferentially at the division septum [PMID 22882210]; forms some foci in the membrane [PMID 22882210]
- gpsB (BSU_22180): cell division, cell elongation, spatiotemporal control of penicillin‐binding protein activity
   product: cell division adaptor protein, member of the divisome
   reaction: activates prkC [PMID 25845974]; recruits ponA to sites of cell wall elongation [PMID 40387443]
   modification: phosphorylation on Thr-75 by prkC [PMID 25845974, 17218307]
   localization: dynamic, shuttles between lateral membrane and the divison septum [PMID 18363795], localizes to the divisome after Z-ring formation [PMID 18776011]
- mciZ (BSU_23616): inhibits GTPase activity of ftsZ and Z ring formation during sporulation
   product: ftsZ inhibition peptide
   reaction: inhibits GTPase activity of ftsZand Z ring formation during sporulation [PMID 34521822]
- noc (BSU_40990): control of cell division
   product: effector of nucleoid occlusion
   reaction: binds specific sites on the chromosome [PMID 19494834]; prevents Z ring assembly over the bacterial nucleoid and helps fine tune the assembly of the Z ring at midcell during the cell cycle [PMID 31152469]
   localization: associated to the cell membrane, membrane association is triggered by binding of CTP [PMID 34270916, 25568309]
- plsX (BSU_15890): biosynthesis of phospholipids
   product: acyl-acyl carrier protein (ACP):phosphate acyltransferase
   EC: 2.3.1.n2
   reaction: catalyzes the synthesis of the intermediate fatty acyl-phosphate (acyl-PO4); fatty acyl-[ACP] + phosphate => acyl phosphate + holo-[ACP] (according to UniProt)
   localization: localizes to regions of increased fluidity in the membrane (via a short amphipathic α-peptide) [PMID 31453380, 31925177]; uniformly distributed on the membrane of most cells, but occasionally appears as membrane foci as well [PMID 26816052]; in the presence of daptomycin, PlsX delocalizes from the membrane to the cytoplasm [PMID 27791134]
   essential: yes
- racA (BSU_37030): chromosome segregation in sporulating cells
   product: Cell division protein
   reaction: chromosome tethering by interacting with both centromere-like elements in the DNA and with divIVA [PMID 31239381]; contributes to efficient transport of DNA by the chromosome segregation motor spoIIIE [PMID 31239381]
   localization: cytoplasm (according to Swiss-Prot)
- rasP (BSU_16560): control of cell division, and sigV and sigW activity
   product: intramembrane protease
   reaction: cleaves ftsL, rsiV and rsiW; cleaves signal peptides after release of the secreted proteins [PMID 21810987]
   localization: cell membrane [PMID 18763711]
- refZ (BSU_29630): relocalization of the ftsZ ring, placement of the sporulation septum
   product: regulator of ftsZ
   reaction: facilitates switch from medial to polar ftsZ ring placement during sporulation [PMID 22730127]; binds to specific DNA motifs (RBMs) that localize near the poles at the time of septation [PMID 31160399]; facilitates the timely assembly of polar Z-rings and partially defines the region of chromosome initially captured in the forespore [PMID 31160399]; a refZ noc double mutant is defective in cell division and exhibits reduced sporulation [PMID 35506695]
   localization: polar foci [PMID 22730127]; at the side of asymmetric septum formation at the mother cell side of the septum (depends on spoIIE) [PMID 38705388]
- sftA (BSU_29805): resolution of chromosome dimers
   product: DNA translocase
   reaction: aids in moving DNA away from the closing septum, binds DNA, DNA-dependent ATPase activity [PMID 19818024]; translocation of non-segregated chromosomes prior to septum closure; the two DNA translocases sftA and spoIIIE synergistically affect chromosome dimer resolution presumably by positioning the dif sites in close proximity, before or after completion of cell division, respectively [PMID 21239579]
   localization: peripheral membrane protein (via N-terminal amphipathic helix) [PMID 35411648]; recruitment to the Z-ring by sepF [PMID 35411648]; 30% of the molecules in the cytoplasm (Homogeneous) [PMID 29439991, 28110333, 16479537]; small fraction at the membrane [PMID 28110333]; 70% of the molecules are septum-bound, co-localizes with ftsZ at nascent division sites, recruitment to the septum depends on FtsA [PMID 29439991, 19788545]
- spoVG (BSU_00490): cell division, control of sporulation initiation
   product: negative effector of asymetric septation
   modification: phosphorylation on (Ser-66 OR Ser-67 OR Thr-68) [PMID 17218307]
- tseB (BSU_22380): control of PBP 2A
   product: regulator of PBP 2A
   localization: cell membrane(according to UniProt)
- ugtP (BSU_21920): synthesis of glucolipids and anchoring of lipoteichoic acid, inhibition of ftsZ assembly
   product: UDP-glucose diacylglycerol glucosyltransferase
   EC: 2.4.1.315
   reaction: 1,2-diacyl-3-O-(β-D-glucopyranosyl)-sn-glycerol + UDP-α-D-glucose => 1,2-diacyl-3-O-(β-D-Glc-(1→6)-β-D-Glc)-sn-glycerol + H+ + UDP (according to UniProt); 1,2-diacyl-3-O-(β-D-Glc-(1→6)-β-D-Glc)-sn-glycerol + UDP-α-D-glucose => 1,2-diacyl-3-O-(β-D-Glc-(1→6)-β-D-Glc-(1→6)-β-D-Glc)-sn-glycerol + H+ + UDP (according to UniProt); 1,2-diacyl-sn-glycerol + UDP-α-D-glucose => 1,2-diacyl-3-O-(β-D-glucopyranosyl)-sn-glycerol + H+ + UDP (according to UniProt); the interaction with ftsZ results in inhibition of cell division and an increase of cell size [PMID 22931116]
   effectors: oligomerization of ugtP is inhibited by UDP-Glc and by interaction with ftsZ [PMID 22931116]; the amounts of ugtP are reduced about threefold during growth with poor carbon sources due to clpP-dependent degradation (this requires most likely clpX as the chaperone, but clpC and clpE are also effective) [PMID 29625553]
   localization: membrane-bound protein, self-assembles into tightly wound spirals in vitro [PMID 17662947]; under nutrient rich conditions (increased concentration of UDP-Glc): throughout the cell, concentrated at the cell poles and/or the cytokinetic ring, interaction with ftsZ [PMID 22931116]; under nutrient poor conditions: forms punctate foci (oligomers), no interaction with ftsZ [PMID 22931116]
- walJ (BSU_40370): coordination of cell division with DNA replication
   product: 5'-3' double-stranded DNA exonuclease
   EC: 3.-.-.-
   reaction: 5'-3' exonuclease activity at the 5' termini and at nicks of double-stranded DNA [PMID 23491602]; the enzymatic activity of WalJ directly or indirectly affects cell wall metabolism and is required for accurate coordination of cell division with DNA replication [PMID 21169496]
   cofactors: Mn(II) [PMID 23491602]
- whiA (BSU_34750): control of Z ring asembly and chromosome segregation
   product: Cell division protein
   reaction: in Enterococcus faecalis: transcription repressor of the yvcJ-glmR-whiA operon [PMID 38512984]
   localization: localizes to the nucleoid [PMID 24097947]
- yerH (BSU_06630): unknown
   localization: cell membrane (according to UniProt)
- yisK (BSU_10750): detoxification of enol-oxaloacetate, control of cell division,
   product: oxaloacetate enol-keto tautomerase, modulator of mbl activity
   EC: 5.3.2.2
   reaction: enol-oxaloacetate => oxaloacetate [PMID 38287013]; oxaloacetate => pyruvate + CO2 [PMID 38047707]
   cofactors: Mn2+ [PMID 38047707]
   kinetics: for oxaloacetate tautomerase activity; Km = 44 +/- 8 µM [PMID 38287013]; vmax = 402 +/- 13 µmol min-1 mg-1 [PMID 38287013]; for oxaloacetate decarboxylase activity; Km = 134 µM [PMID 38047707]; Kcat = 31 min−1 [PMID 38047707]
   localization: punctate and/or punctate/helical pattern, depends on mbl [PMID 38047707]
- yneA (BSU_17860): inhibits cell division during SOS response
   product: checkpoint enforcement protein
   localization: secreted to the medium (signal peptide) [PMID 20400548]
- yodL (BSU_19640): control of cell division
   product: modulator of mreB activity
- ypbE (BSU_23000): unknown
   effectors: binding to peptidoglycan is stimulated by YpbE multimerisation, induced by hexameric gpsB [PMID 30651563]
   localization: cell membrane [PMID 30651563]
- yrrS: unknown
- divIB (BSU_15240): septum formation
   product: cell-division protein, member of the divisome
   localization: cell membrane [PMID 9426141]
   essential: yes
- divIC (BSU_00620): septum formation
   product: cell-division protein, member of the divisome
   reaction: stabilizes ftsL against rasP cleavage [PMID 20644139]
   localization: membrane bound [PMID 9426141]
   essential: yes
- ezrA (BSU_29610): control of ftsZ ring formation
   product: ftsZ-interacting protein, member of the divisome
   reaction: inhibits ftsZ polymerization [PMID 25403286]; recruits PBP1]] to the division septum [PMID 25403286]; activates prkC [PMID 25845974]
   effectors: degradation of ezrA involves ftsH [PMID 24222488]
   localization: cell membrane (integral) [PMID 10449747]; 1 transmembrane domain at the N-terminus [PMID 25403286]
- ftsA (BSU_15280): formation of Z-ring
   product: cell division protein, member of the divisome
   reaction: required for septum recruitment of sftA [PMID 29439991]
   localization: during vegetative growth: uniform ftsA-ftsZ rings around the leading edge of the invaginating medial septum to orchestrate cell division (ftsA is proximal to the membrane and tethers ftsZ) [PMID 34018921]; at the onset of sporulation: ftsA-ftsZ filaments are assembled only on the mother cell side of the invaginating polar septum, this depends on spoIIE [PMID 34018921]; septal at the cell membrane (35% of the molecules) [PMID 29439991, 20566861]; cytoplasma (65% of the molecules) [PMID 29439991]; septal localization depends on the proton motive force [PMID 20566861]
- ftsL (BSU_15150): Z-ring maturation and focusing septal peptidoglycan synthesis
   product: cell division protein, member of the divisome
   effectors: degraded by rasP, stabilized against rasP cleavage by divIC [PMID 20644139]
   localization: cell membrane (according to UniProt); localizes to the division site, this depends on ftsW [PMID 27895631]
   essential: yes
- ftsW (BSU_14850): cell division
   product: SEDS family peptidoglycan glycosyltransferase
   reaction: principal peptidoglycan glycosyltransferase of the divisome [PMID 27525505]; [GlcNAc-(1→4)-Mur2Ac(oyl-L-Ala-γ-D-Glu-L-Lys-D-Ala-D-Ala)](n)-diphospho-di-trans,octa-cis-undecaprenol + β-D-GlcNAc-(1→4)-Mur2Ac(oyl-L-Ala-γ-D-Glu-L-Lys-D-Ala-D-Ala)-diphospho-di-trans,octa-cis-undecaprenol => [GlcNAc-(1→4)-Mur2Ac(oyl-L-Ala-γ-D-Glu-L-Lys-D-Ala-D-Ala)](n+1)-diphospho-di-trans-octa-cis-undecaprenol + di-trans,octa-cis-undecaprenyl diphosphate + H+ (according to UniProt)
   localization: integral membrane protein; localizes to the division site [PMID 27895631]; localization depends on ftsZ [PMID 26679002]
   essential: yes
- ftsZ (BSU_15290): formation of Z-ring
   product: cell-division initiation protein (septum formation), member of the divisome
   reaction: GTP + H2O => GDP + H+ + phosphate
   effectors: Z ring formation is inhibited upon binding of mciZ to FtsZ; bundling of FtsZ protofilaments into strikingly long and regular tubular structures reminiscent of eukaryotic microtubules requires the prior formation of large ring polymers of sepF [PMID 21224850]; interaction with ugtP inhibits ftsZ filament formation [PMID 22931116]; FtsZ polymerization is inhibited by interaction with minC [PMID 23577149]; Z ring formation requires pdhA in a pyruvate-dependent manner [PMID 24825009]; GTPase activity is stimulated upon interaction with gpsB [PMID 39602291]
   localization: during vegetative growth: uniform ftsA-ftsZ rings around the leading edge of the invaginating medial septum to orchestrate cell division (ftsA is proximal to the membrane and tethers ftsZ) [PMID 34018921]; at the onset of sporulation: ftsA-ftsZ filaments are assembled only on the mother cell side of the invaginating polar septum, this depends on spoIIE [PMID 34018921]
   essential: yes
- pbpB (BSU_15160): septation, cell division
   product: penicillin-binding protein 2B, member of the divisome
   reaction: septal cell wall synthesis (this function can be taken over by PBP3) [PMID 28792086]; assembly of the cell division complex (this is the reason for PbpB essentiality) [PMID 28792086]
   localization: cell membrane [PMID 23869552, 20870765]; localizes to the division site, this depends on ftsW [PMID 27895631, 23895585]; extracellular (signal peptide) [PMID 18957862]; localizes to the sporulation septum during sporulation [PMID 15758244]; during vegetative growth: septal [PMID 14731276]
   essential: yes
- sepF (BSU_15390): recruitment of ftsZ, recruits sftA to the Z-ring
   product: ftsZ-interacting protein, member of the divisome
   reaction: SepF assembles into very large (∼50 nm diameter) rings. These rings are able to bundle ftsZ protofilaments into strikingly long and regular tubular structures reminiscent of eukaryotic microtubules [PMID 21224850]; SepF anchors ftsZ bundles to the membrane [PMID 24218584]
   localization: septum [PMID 16420366]; membrane [PMID 24218584]; colocalizes with the Z-ring [PMID 38198550]
- zapA (BSU_28610): control of Z-ring formation
   product: Z-ring-associated protein, member of the divisome
   localization: colocalizes with the Z-ring [PMID 38198550]

This is the category Cell division

Parent categories: Cellular processes > Cell envelope and cell division

Sub-categories: The Min system; Other genes; Divisome
